THOC7
Organism: Homo sapiens
Identifier: Q6I9Y2
Protein name: THO complex subunit 7

Regulation collected from pathway and interaction resources:
1. AR (Androgen receptor) regulates transcription of THOC7 [HTRIdb; PMID 20610535]
2. Binding partners, no direction known: CHD3 [HPRD, SPIKE; PMID 16169070, 17145710]; GOT2 [HPRD, SPIKE; PMID 16169070, 17145710]; THOC5 [HINT, HPRD, IntAct, SPIKE; PMID 19059247, 26496610, 33191911, 37020021]

Intercellular roles and location: intracellular